Fundamental biological mechanisms of drug synergy and antagonism
Protein Spatial Structure Meets Artificial Intelligence: Revolutionizing Drug Synergy–Antagonism in Precision Medicine. Anqi Lin, et al. Adv Sci (Weinh). 2025 Sep;12(33). PMC12412482, F1

Fundamental biological mechanisms of drug synergy and antagonism. This figure systematically illustrates the fundamental biological mechanisms of drug synergy and antagonism, including: 1) Transcription factors: Transcription factors interact with each other to form functional protein complexes that specifically bind to promoters. Multiple transcription factors synergistically bind to he promoter region of the same gene, thereby forming efficient transcription initiation complexes. Specific transcription factors competitively bind to the same regulatory sequences in DNA. 2) Signaling pathways: Activation of pathway B by signaling pathway A is significantly enhanced through synergistic effects and signaling pathway A can amplify its own effect through positive feedback mechanisms; Some pathways exhibit antagonistic effects (possibly by inhibiting key regulatory components of other pathways). 3) Membrane transport proteins: When one drug effectively inhibits the transport function of P‐glycoprotein, the intracellular concentration otf other drugs increases accordingly, thereby inducing synergistic effects. When multiple drugs competitively bind to P‐glycoprotein, they lead to significantly reduced intracellular drug concentrations, resulting in antagonistic effects. This figure was generated using the Figdraw‐based tool platform
